Curated chemical-gene interactions, Comparative Toxicogenomics Database
Organism: Homo sapiens

Effects on cell and tissue processes:
- the compound results in increased cellular response to DNA damage stimulus, in HCT116 Cells (PMID 19591892)

Compound: famoxadone (MeSH C401929)
